Pathway figure: Three branches of the unfolded protein response (UPR)
Paper: Insights into the Role of ER Stress in Skin Function and Associated Diseases. Kyungho Park, et al. FEBS J. 2019 Jan;286(2):413-425. PMC6362265, F1
Possible Homo sapiens genes, matched automatically to the figure's text: ATF6, TRAF2, EIF2A, ELF2, ATF4

Caption: In unstressed conditions, stress sensor proteins activating transcription factor (ATF) 6, inositol-requiring enzyme (IRE1) α, and RNA-dependent protein kinase-like ER-resident kinase (PERK), representing the three branches of the UPR, are associated with the folding chaperone glucose regulated protein/binding immunoglobulin protein (GRP78/BiP) in the ER. Accumulation of unfolded/misfolded proteins within the ER lumen causes GRP78/BiP disassociation from these three sensor proteins, leading to UPR activation. Each pathway uses a different mechanism of signal transduction. Activated IRE1α mediates unconventional splicing of X-box binding protein (XBP) 1 to produce spliced, active isoform of XBP1. IRE1α recruits TNF receptor associated factor (TRAF) 2 to activate the downstream signal mediators, NF-κB/JNK. IRE1α-mediated activations of XBP1 and TRAF2/NF-κB/JNK regulate UPR target genes associated with lipid metabolism, immune, inflammatory response, and differentiation, as well as structural/ functional expansion of ER and ER-associated protein degradation (ERAD). In addition, IRE1α can reduce the ER protein folding load by the IRE1-dependent decay of mRNA (RIDD) causing degradation of ER membrane-bound mRNAs. Activated PERK recruits and phosphorylates eukaryotic initiation factor (eIF2) α reduce global protein synthesis and thereby reduce protein folding load in ER-stressed cells. Paradoxically, however, PERK/eIF2α-translation of ATF4 increases certain UPR gene transcriptions, including CCAAT-enhancer-binding protein homologous protein (CHOP). Lastly, activated ATF6 is exported to the Golgi apparatus where it is cleaved by the Golgi-resident proteases SP1 and SP2 to produce the functional fragment of ATF6. The functional ATF6 is then translocated to the nucleus where it transactivates UPR genes associated with ER homeostasis.
